A mathematical model

Component L
  values: L_init = 0.33 fraction
Component A
  values: A_init = 0.34 fraction, eps_zero = 0 first order rate constant, M_zero = 0 fraction
Component T
  values: T_init = 0.33 fraction, eps_zero = 0 first order rate constant, M_zero = 0 fraction
Component M
  values: M = 0 fraction
  d(M)/dtime = epsilon * T
Component reaction_constants
  values: mu_L = 2 month, mu_A = 3.6 month, mu_T = 2.4 month, epsilon = 0 first order rate constant

This is The Follicular Automaton Model for Hair Cycles (CellML model, repository biosimulations/biosimulations-physiome).

Publication: PMID 11846603

This CellMl model runs in OpenCell to recreate the same steady state output of the original published model (as seen in in figure 5(d)). The units have been checked and they are consistent. This model has been re-coded to remove the reaction element and replace it with a simple MathML description of the model reaction kinetics. This is thought to be truer to the original publication, and information regarding the enzyme kinetics etc will later be added to the metadata through use of an ontology. The CellMl model represents the deterministic version of the follicular automaton model. Currently CellML cannot be used to describe stochastic variables.
ABSTRACT: Human scalp hair consists of a set of about 10 to the 5 follicles which progress independently through developmental cycles. Each hair follicle successively goes through the anagen (A), catagen (C), telogen (T) and latency (L) phases that correspond, respectively, to growth, arrest and hair shedding before a new anagen phase is initiated. Long-term experimental observations in a group of ten male, alopecic and non-alopecic volunteers allowed determination of the characteristics of hair follicle cycles. On the basis of these observations, we previously proposed a follicular automaton model to simulate the dynamics of human hair cycles and the development of different patterns of alopecia [Halloy et al. (2000) Proc. Natl Acad. Sci. U.S.A.97, 8328-8333]. The automaton model is defined by a set of rules that govern the stochastic transitions of each follicle between the successive states A, T, L and the subsequent return to A. These transitions occur independently for each follicle, after time intervals given stochastically by a distribution characterized by a mean and a standard deviation. The follicular automaton model was shown to account both for the dynamical transitions observed in a single follicle, and for the behaviour of an ensemble of independently cycling follicles. Here, we extend these results and investigate additional properties of the model. We present a deterministic version of the follicular automaton. We show that numerical simulations of the stochastic version of the automaton yield steady-state level of follicles in the different phases which approach the levels predicted by the deterministic equations as the number of follicles progressively increases. Only the stochastic version can successfully reproduce the fluctuations of the fractions of follicles in each of the three phases, observed in small follicle populations. When the standard deviation is reduced or when the follicles become otherwise synchronized, e.g. by a periodic external signal inducing the transition of anagen follicles into telogen phase, large-amplitude oscillations occur in the fractions of follicles in the three phases. These oscillations are not observed in humans but are reminiscent of the phenomenon of moulting observed in a number of mammalian species. Copyright 2002 Elsevier Science Ltd.
The original paper reference is cited below:
The Follicular Automaton Model: Effect of Stochasticity and of Synchronization of Hair Cycles, J. Halloy, B.A. Bernard, G. Loussouarn and A. Goldbeter, 2002, Journal of Theoretical Biology , 214, 469-479. PubMed ID: 11846603